N0-N1a:*-C1c:*-*
KEGG reaction class RC02799 (atom-type changes at the reaction centre, the different atoms and the matched atoms)

Substrate-product pairs:
- Ammonia / L-Glutamate
- Ammonia / L-Aspartate

Reactions:
- L-Glutamate + NADP+ + H2O <=> 2-Oxoglutarate + Ammonia + NADPH + H+ (R00248)
- L-Glutamate + NAD+ + H2O <=> 2-Oxoglutarate + Ammonia + NADH + H+ (R00243)
- L-Glutamate + 2 Oxidized ferredoxin + H2O <=> Ammonia + 2-Oxoglutarate + 2 Reduced ferredoxin + 2 H+ (R10086)
- L-Aspartate + H2O + NAD+ <=> Oxaloacetate + Ammonia + NADH + H+ (R07164)
- Methylamine + L-Glutamate <=> Ammonia + N-Methyl-L-glutamate (R01586)
- L-Glutamate + Oxygen + H2O <=> 2-Oxoglutarate + Ammonia + Hydrogen peroxide (R00250)
- L-Aspartate + H2O + NADP+ <=> Oxaloacetate + Ammonia + NADPH + H+ (R07165)
- L-Aspartate + H2O + Oxygen <=> Oxaloacetate + Ammonia + Hydrogen peroxide (R00357)
- L-Aspartate <=> Fumarate + Ammonia (R00490)

Pathways:
- Arginine biosynthesis (rn00220)
- Alanine, aspartate and glutamate metabolism (rn00250)
- Nitrogen metabolism (rn00910)

Orthologs:
- glutamate dehydrogenase [EC:1.4.1.2] (K00260)
- glutamate dehydrogenase (NAD(P)+) [EC:1.4.1.3] (K00261)
- glutamate dehydrogenase (NADP+) [EC:1.4.1.4] (K00262)
- glutamate synthase (NADPH) large chain [EC:1.4.1.13] (K00265)
- glutamate synthase (NADPH) small chain [EC:1.4.1.13] (K00266)
- aspartate ammonia-lyase [EC:4.3.1.1] (K01744)
- glutamate dehydrogenase [EC:1.4.1.2] (K15371)
